Regulon: LexA regulon
Organism: Lactobacillus plantarum WCFS1
Source: RegPrecise 3
Regulator type: Transcription factor
Regulation mode: repressor
Size: 17 genes in 9 operons
Method: comparative genomics reconstruction; positions are relative to the first gene's start codon
Biological process: SOS response
Effector: DNA damage
Regulator family: LexA
Regulator locus tag: lp_2063
Regulog: LexA - Lactobacillaceae

Regulated operons:
- uvrB-uvrA. Site: GCGAAAGTATGTTCGA at -146 (score 5). Genes: uvrB (lp_0772): Excinuclease ABC, subunit B; uvrA (lp_0773): Excinuclease ABC, subunit A.
- addB-addA. Site: GAGAACGTTTGTTCAG at -32 (score 4.3). Genes: addB (lp_2694): ATP-dependent nuclease, subunit B; addA (lp_2693): ATP-dependent nuclease, subunit A.
- lexA. Site: CCGAACATTTGTTTGA at -81 (score 5). Genes: lexA (lp_2063): SOS-response regulator and protease LexA, LexA family (EC 3.4.21.88).
- dnaE. Site: TAGAACAACTGTTTGG at -191 (score 4.3). Genes: dnaE (lp_1899): DNA polymerase III alpha subunit (EC 2.7.7.7).
- recA. Site: ACGAACTTTTGTTCGC at -90 (score 4.8). Genes: recA (lp_2301): DNA recombinase A.
- parE-parC. Site: GCGAACGTGTGTTTGC at -185 (score 4.9). Genes: parE (lp_1840): Topoisomerase IV subunit B (EC 5.99.1.-); parC (lp_1839): Topoisomerase IV subunit A (EC 5.99.1.-).
- umuC-lp_3022. Site: AAGAACATATGTTCTT at -192 (score 4.9). Genes: umuC (lp_3023): UV-damage repair protein; lp_3022: Conserved hypothetical protein.
- srmB-lp_0307-lp_0306. Site: ACGAACAGATGTTTTA at -52 (score 4.6). Genes: srmB (lp_0308): DinG family ATP-dependent helicase; lp_0307: Conserved hypothetical protein; lp_0306: Conserved hypothetical protein.
- dinP-nrnA-rheB. Site: TTGAACGTATGTTCGT at -85 (score 4.8). Genes: dinP (lp_2280): DNA polymerase IV (EC 2.7.7.7); nrnA (lp_2279): 3'-to-5' oligoribonuclease A; rheB (lp_2278): Putative ATP-dependent DNA/RNA helicase.
